Curated chemical-gene interactions, Comparative Toxicogenomics Database (part 5 of 7)
Organism: Homo sapiens

- [the compound co-treated with nutlin 3] results in increased secretion of NSFL1C protein (PMID 38460933)
- [the compound co-treated with nutlin 3] results in increased expression of NSG1 mRNA (PMID 38460933)
- [the compound co-treated with nutlin 3] results in increased secretion of NSRP1 protein (PMID 38460933)
- [the compound co-treated with nutlin 3] results in increased secretion of NT5C2 protein (PMID 38460933)
- [the compound co-treated with nutlin 3] results in increased secretion of NT5DC1 protein (PMID 38460933)
- [the compound co-treated with nutlin 3] results in increased expression of NTN1 mRNA (PMID 38460933)
- [the compound co-treated with nutlin 3] results in increased secretion of NTN1 protein (PMID 38460933)
- [the compound co-treated with nutlin 3] results in increased expression of NTRK1 mRNA (PMID 38460933)
- [the compound co-treated with nutlin 3] results in increased expression of NTSR1 mRNA (PMID 38460933)
- [the compound co-treated with nutlin 3] results in increased secretion of NUDCD1 protein (PMID 38460933)
- [the compound co-treated with nutlin 3] results in increased expression of NUDT10 mRNA (PMID 38460933)
- [the compound co-treated with nutlin 3] results in increased expression of NUDT11 mRNA (PMID 38460933)
- [the compound co-treated with nutlin 3] results in increased secretion of NUDT5 protein (PMID 38460933)
- [the compound co-treated with nutlin 3] results in increased secretion of NUMA1 protein (PMID 38460933)
- [the compound co-treated with nutlin 3] results in increased secretion of NUP214 protein (PMID 38460933)
- [the compound co-treated with nutlin 3] results in increased secretion of NUP62 protein (PMID 38460933)
- [the compound co-treated with nutlin 3] results in increased expression of NUPR1 mRNA (PMID 38460933)
- [the compound co-treated with nutlin 3] results in increased expression of ODF3L1 mRNA (PMID 38460933)
- [the compound co-treated with nutlin 3] results in increased secretion of OLA1 protein (PMID 38460933)
- [the compound co-treated with nutlin 3] results in increased expression of OPRL1 mRNA (PMID 38460933)
- [the compound co-treated with nutlin 3] results in increased secretion of OSBP protein (PMID 38460933)
- [the compound co-treated with nutlin 3] results in increased expression of OSBPL7 mRNA (PMID 38460933)
- [the compound co-treated with nutlin 3] results in increased expression of OSR2 mRNA (PMID 38460933)
- [the compound co-treated with nutlin 3] results in increased expression of OTUD1 mRNA (PMID 38460933)
- [the compound co-treated with nutlin 3] results in increased expression of OXR1 mRNA (PMID 38460933)
- [the compound co-treated with nutlin 3] results in increased secretion of OXSR1 protein (PMID 38460933)
- [the compound co-treated with nutlin 3] results in increased expression of P2RY6 mRNA (PMID 38460933)
- [the compound co-treated with nutlin 3] results in increased secretion of PA2G4 protein (PMID 38460933)
- [the compound co-treated with nutlin 3] results in increased secretion of PAFAH1B2 protein (PMID 38460933)
- [the compound co-treated with nutlin 3] results in increased secretion of PAFAH1B3 protein (PMID 38460933)
- [the compound co-treated with nutlin 3] results in increased secretion of PAICS protein (PMID 38460933)
- [the compound co-treated with nutlin 3] results in increased expression of PAK3 mRNA (PMID 38460933)
- [the compound co-treated with nutlin 3] results in increased expression of PALMD mRNA (PMID 38460933)
- [the compound co-treated with nutlin 3] results in increased expression of PANK1 mRNA (PMID 38460933)
- the compound inhibits the reaction [TNF protein results in increased expression of PAPPA mRNA] (PMID 16338976)
- [the compound co-treated with nutlin 3] results in increased expression of and results in increased secretion of PAPSS1 protein (PMID 38460933)
- [the compound co-treated with nutlin 3] results in increased expression of PAQR7 mRNA (PMID 38460933)
- [the compound co-treated with nutlin 3] results in increased expression of PARD6G mRNA (PMID 38460933)
- [the compound co-treated with nutlin 3] results in increased secretion of PARP1 protein (PMID 38460933)
- the compound promotes the reaction [TNF results in increased cleavage of PARP1 protein] (PMID 16492401)
- PLD1 protein inhibits the reaction [the compound results in increased cleavage of PARP1 protein] (PMID 14640974)
- [TNF co-treated with the compound] results in increased cleavage of PARP1 protein (PMID 16492401)
- [the compound co-treated with nutlin 3] results in increased expression of PARP3 mRNA (PMID 38460933)
- [the compound co-treated with nutlin 3] results in increased expression of PAX9 mRNA (PMID 38460933)
- [the compound co-treated with nutlin 3] results in increased secretion of PBDC1 protein (PMID 38460933)
- [the compound co-treated with nutlin 3] results in increased secretion of PBXIP1 protein (PMID 38460933)
- [the compound co-treated with nutlin 3] results in increased secretion of PCBD1 protein (PMID 38460933)
- [the compound co-treated with nutlin 3] results in increased secretion of PCBP1 protein (PMID 38460933)
- [the compound co-treated with nutlin 3] results in increased secretion of PCBP2 protein (PMID 38460933)
- [the compound co-treated with nutlin 3] results in increased expression of PCDHB6 mRNA (PMID 38460933)
- [the compound co-treated with nutlin 3] results in increased secretion of PCNA protein (PMID 38460933)
- the compound inhibits the reaction [Vitamin K 3 results in decreased expression of PCNA protein] (PMID 21533478)
- [the compound co-treated with nutlin 3] results in increased expression of PCSK9 mRNA (PMID 38460933)
- [the compound co-treated with nutlin 3] results in increased expression of PDE2A mRNA (PMID 38460933)
- [the compound co-treated with nutlin 3] results in increased expression of PDE4C mRNA (PMID 38460933)
- [the compound co-treated with nutlin 3] results in increased secretion of PDHA1 protein (PMID 38460933)
- [the compound co-treated with nutlin 3] results in increased secretion of PDLIM1 protein (PMID 38460933)
- [the compound co-treated with nutlin 3] results in increased secretion of PDLIM7 protein (PMID 38460933)
- [the compound co-treated with nutlin 3] results in increased secretion of PDXK protein (PMID 38460933)
- [the compound co-treated with nutlin 3] results in increased secretion of PFKP protein (PMID 38460933)
- [the compound co-treated with nutlin 3] results in increased secretion of PFN1 protein (PMID 38460933)
- [the compound co-treated with nutlin 3] results in increased secretion of PFN2 protein (PMID 38460933)
- [the compound co-treated with nutlin 3] results in increased secretion of PGAM1 protein (PMID 38460933)
- [the compound co-treated with nutlin 3] results in increased expression of PGAP1 mRNA (PMID 38460933)
- [the compound co-treated with nutlin 3] results in increased expression of PGF mRNA (PMID 38460933)
- [the compound co-treated with nutlin 3] results in increased secretion of PGK1 protein (PMID 38460933)
- [the compound co-treated with nutlin 3] results in increased secretion of PGLS protein (PMID 38460933)
- [the compound co-treated with nutlin 3] results in increased secretion of PHAX protein (PMID 38460933)
- [the compound co-treated with nutlin 3] results in increased secretion of PHPT1 protein (PMID 38460933)
- [the compound co-treated with nutlin 3] results in increased expression of PI4K2A mRNA (PMID 38460933)
- [the compound co-treated with nutlin 3] results in increased secretion of PICALM protein (PMID 38460933)
- [the compound co-treated with nutlin 3] results in increased expression of PIK3AP1 mRNA (PMID 38460933)
- [the compound co-treated with nutlin 3] results in increased expression of PIK3IP1 mRNA (PMID 38460933)
- [the compound co-treated with nutlin 3] results in increased expression of PIM2 mRNA (PMID 38460933)
- [the compound co-treated with nutlin 3] results in increased secretion of PIN4 protein (PMID 38460933)
- [the compound co-treated with nutlin 3] results in increased secretion of PKM protein (PMID 38460933)
- [the compound co-treated with nutlin 3] results in increased expression of PLA2G4C mRNA (PMID 38460933)
- [the compound co-treated with nutlin 3] results in increased secretion of PLAA protein (PMID 38460933)
- [the compound co-treated with nutlin 3] results in increased expression of PLAT mRNA (PMID 38460933)
- [the compound co-treated with nutlin 3] results in increased secretion of PLAT protein (PMID 38460933)
- the compound inhibits the reaction [Catechin results in increased expression of PLAT mRNA] (PMID 11236827)
- the compound inhibits the reaction [Quercetin results in increased expression of PLAT mRNA] (PMID 11236827)
- the compound inhibits the reaction [Resveratrol results in increased expression of PLAT mRNA] (PMID 11236827)
- the compound inhibits the reaction [Catechin results in increased expression of PLAU mRNA] (PMID 11236827)
- the compound inhibits the reaction [Quercetin results in increased expression of PLAU mRNA] (PMID 11236827)
- the compound inhibits the reaction [Resveratrol results in increased expression of PLAU mRNA] (PMID 11236827)
- [the compound co-treated with nutlin 3] results in increased expression of PLCD1 mRNA (PMID 38460933)
- PLD1 protein inhibits the reaction [the compound results in increased cleavage of PRKCD protein] (PMID 14640974)
- PLD1 protein promotes the reaction [the compound results in increased phosphorylation of and results in increased activity of RPS6KB1 protein] (PMID 14640974)
- [the compound co-treated with nutlin 3] results in increased secretion of PLD3 protein (PMID 38460933)
- [the compound co-treated with nutlin 3] results in increased expression of PLEK mRNA (PMID 38460933)
- [the compound co-treated with nutlin 3] results in increased expression of PLEKHA8 mRNA (PMID 38460933)
- [the compound co-treated with nutlin 3] results in increased expression of PLEKHB1 mRNA (PMID 38460933)
- [the compound co-treated with nutlin 3] results in increased secretion of PLIN2 protein (PMID 38460933)
- [the compound co-treated with nutlin 3] results in increased secretion of PLIN3 protein (PMID 38460933)
- [the compound co-treated with nutlin 3] results in increased expression of PLIN4 mRNA (PMID 38460933)
- [the compound co-treated with nutlin 3] results in increased expression of PLK3 mRNA (PMID 38460933)
- [the compound co-treated with nutlin 3] results in increased expression of PLLP mRNA (PMID 38460933)
- [the compound co-treated with nutlin 3] results in increased secretion of PLPBP protein (PMID 38460933)
- [the compound co-treated with nutlin 3] results in increased secretion of PLRG1 protein (PMID 38460933)
- [the compound co-treated with nutlin 3] results in increased expression of PMAIP1 mRNA (PMID 38460933)
- [the compound co-treated with nutlin 3] results in increased expression of PML protein (PMID 38460933)
- [the compound co-treated with nutlin 3] results in increased secretion of PMM2 protein (PMID 38460933)
- [the compound co-treated with nutlin 3] results in increased expression of PNCK mRNA (PMID 38460933)
- [the compound co-treated with nutlin 3] results in increased secretion of PNP protein (PMID 38460933)
- [the compound co-treated with nutlin 3] results in increased secretion of PNPO protein (PMID 38460933)
- [the compound co-treated with nutlin 3] results in increased expression of PODNL1 mRNA (PMID 38460933)
- [the compound co-treated with nutlin 3] results in increased expression of POLH mRNA (PMID 38460933)
- the compound inhibits the reaction [fotemustine results in increased expression of POLH mRNA] (PMID 25125662)
- [the compound co-treated with nutlin 3] results in increased secretion of POLR1C protein (PMID 38460933)
- [the compound co-treated with sodium arsenite] results in increased phosphorylation of POLR2A protein (PMID 8126066)
- [the compound co-treated with nutlin 3] results in increased secretion of POLR2G protein (PMID 38460933)
- [the compound co-treated with nutlin 3] results in increased secretion of POLR2H protein (PMID 38460933)
- [the compound co-treated with nutlin 3] results in increased expression of POPDC1 mRNA (PMID 38460933)
- [the compound co-treated with nutlin 3] results in increased secretion of POR protein (PMID 38460933)
- [the compound co-treated with nutlin 3] results in increased expression of POU3F1 mRNA (PMID 38460933)
- [the compound co-treated with nutlin 3] results in increased secretion of PPA1 protein (PMID 38460933)
- [the compound co-treated with nutlin 3] results in increased secretion of PPIA protein (PMID 38460933)
- [the compound co-treated with nutlin 3] results in increased secretion of PPIE protein (PMID 38460933)
- [the compound co-treated with nutlin 3] results in increased secretion of PPIL1 protein (PMID 38460933)
- [the compound co-treated with nutlin 3] results in increased secretion of PPIL3 protein (PMID 38460933)
- [the compound co-treated with nutlin 3] results in increased secretion of PPM1A protein (PMID 38460933)
- [the compound co-treated with nutlin 3] results in increased expression of PPM1D mRNA (PMID 38460933)
- [the compound co-treated with nutlin 3] results in increased secretion of PPME1 protein (PMID 38460933)
- [the compound co-treated with nutlin 3] results in increased secretion of PPP1CB protein (PMID 38460933)
- [the compound co-treated with nutlin 3] results in increased expression of PPP1R14C mRNA (PMID 38460933)
- [the compound co-treated with nutlin 3] results in increased expression of PPP1R3G mRNA (PMID 38460933)
- [the compound co-treated with nutlin 3] results in increased secretion of PPP2CA protein (PMID 38460933)
- [the compound co-treated with nutlin 3] results in increased secretion of PPP2R1A protein (PMID 38460933)
- [the compound co-treated with nutlin 3] results in increased secretion of PPP2R2A protein (PMID 38460933)
- [the compound co-treated with nutlin 3] results in increased secretion of PPP3CB protein (PMID 38460933)
- [the compound co-treated with nutlin 3] results in increased secretion of PPP5C protein (PMID 38460933)
- [the compound co-treated with nutlin 3] results in increased secretion of PPWD1 protein (PMID 38460933)
- [the compound co-treated with nutlin 3] results in increased expression of PPY mRNA (PMID 38460933)
- [the compound co-treated with nutlin 3] results in increased secretion of PRCC protein (PMID 38460933)
- [the compound co-treated with nutlin 3] results in increased secretion of PRCP protein (PMID 38460933)
- [the compound co-treated with nutlin 3] results in increased expression of PRDM13 mRNA (PMID 38460933)
- [the compound co-treated with nutlin 3] results in increased secretion of PRDX3 protein (PMID 38460933)
- [the compound co-treated with nutlin 3] results in increased secretion of PRDX5 protein (PMID 38460933)
- [the compound co-treated with nutlin 3] results in increased secretion of PRDX6 protein (PMID 38460933)
- [the compound co-treated with nutlin 3] results in increased secretion of PREP protein (PMID 38460933)
- [the compound co-treated with nutlin 3] results in increased secretion of PREPL protein (PMID 38460933)
- [the compound co-treated with nutlin 3] results in increased expression of PRKAB1 mRNA (PMID 38460933)
- [the compound co-treated with nutlin 3] results in increased expression of PRKAB2 mRNA (PMID 38460933)
- [the compound co-treated with nutlin 3] results in increased secretion of PRKAR1A protein (PMID 38460933)
- [the compound co-treated with nutlin 3] results in increased secretion of PRKAR2A protein (PMID 38460933)
- [the compound co-treated with nutlin 3] results in increased secretion of PRMT1 protein (PMID 38460933)
- [the compound co-treated with nutlin 3] results in increased secretion of PRMT5 protein (PMID 38460933)
- [the compound co-treated with nutlin 3] results in increased expression of PRODH mRNA (PMID 38460933)
- [the compound co-treated with nutlin 3] results in increased expression of PROKR2 mRNA (PMID 38460933)
- the compound results in decreased expression of and affects the localization of PROM1 protein (PMID 31226288)
- [the compound co-treated with nutlin 3] results in increased secretion of PRPS2 protein (PMID 38460933)
- [the compound co-treated with nutlin 3] results in increased secretion of PRRC1 protein (PMID 38460933)
- [the compound co-treated with nutlin 3] results in increased expression of PRSS27 mRNA (PMID 38460933)
- [the compound co-treated with nutlin 3] results in increased secretion of PSAT1 protein (PMID 38460933)
- [the compound co-treated with nutlin 3] results in increased secretion of PSIP1 protein (PMID 38460933)
- [the compound co-treated with nutlin 3] results in increased secretion of PSMB2 protein (PMID 38460933)
- [the compound co-treated with nutlin 3] results in increased expression of PSMB8 mRNA (PMID 38460933)
- [the compound co-treated with nutlin 3] results in increased secretion of PSMB9 protein (PMID 38460933)
- [the compound co-treated with nutlin 3] results in increased secretion of PSMD4 protein (PMID 38460933)
- [the compound co-treated with nutlin 3] results in increased secretion of PSMD5 protein (PMID 38460933)
- [the compound co-treated with nutlin 3] results in increased secretion of PSME1 protein (PMID 38460933)
- [the compound co-treated with nutlin 3] results in increased secretion of PSME3 protein (PMID 38460933)
- [the compound co-treated with nutlin 3] results in increased secretion of PSPH protein (PMID 38460933)
- [the compound co-treated with nutlin 3] results in increased expression of PTAFR mRNA (PMID 38460933)
- [the compound co-treated with nutlin 3] results in increased secretion of PTGES3 protein (PMID 38460933)
- the compound inhibits the reaction [Lipopolysaccharides results in increased expression of PTGS2 mRNA] (PMID 24967690)
- the compound inhibits the reaction [Sodium Fluoride results in increased expression of PTGS2 mRNA] (PMID 19376214)
- the compound inhibits the reaction [Tretinoin results in increased expression of PTGS2 protein] (PMID 16894348)
- the compound inhibits the reaction [Zinc results in increased expression of PTGS2 mRNA] (PMID 18513776)
- the compound inhibits the reaction [Zinc results in increased expression of PTGS2 protein] (PMID 18513776)
- [the compound co-treated with nutlin 3] results in increased secretion of PTPN11 protein (PMID 38460933)
- [the compound co-treated with nutlin 3] results in increased secretion of PUDP protein (PMID 38460933)
- [the compound co-treated with nutlin 3] results in increased secretion of PUF60 protein (PMID 38460933)
- [the compound co-treated with nutlin 3] results in increased secretion of PUM2 protein (PMID 38460933)
- [the compound co-treated with nutlin 3] results in increased secretion of PXDN protein (PMID 38460933)
- [the compound co-treated with nutlin 3] results in increased secretion of PYGB protein (PMID 38460933)
- [the compound co-treated with nutlin 3] results in increased expression of and results in increased secretion of PYGL protein (PMID 38460933)
- [the compound co-treated with nutlin 3] results in increased expression of PYHIN1 mRNA (PMID 38460933)
- [the compound co-treated with nutlin 3] results in increased secretion of QARS1 protein (PMID 38460933)
- [the compound co-treated with nutlin 3] results in increased secretion of QDPR protein (PMID 38460933)
- [the compound co-treated with nutlin 3] results in increased expression of QPRT mRNA (PMID 38460933)
- [the compound co-treated with nutlin 3] results in increased secretion of RAB10 protein (PMID 38460933)
- [the compound co-treated with nutlin 3] results in increased secretion of RAB11FIP1 protein (PMID 38460933)
- [the compound co-treated with nutlin 3] results in increased secretion of RAB1B protein (PMID 38460933)
- [the compound co-treated with nutlin 3] results in increased expression of RAB37 mRNA (PMID 38460933)
- [the compound co-treated with nutlin 3] results in increased expression of RAB38 mRNA (PMID 38460933)
- [the compound co-treated with nutlin 3] results in increased expression of RAB39B mRNA (PMID 38460933)
- [the compound co-treated with nutlin 3] results in increased expression of RAB7L1 mRNA (PMID 38460933)
- [the compound co-treated with nutlin 3] results in increased secretion of RAC1 protein (PMID 38460933)
- tetrachlorobenzoquinone promotes the reaction [the compound results in decreased expression of RAD51 mRNA] (PMID 27989139)
- [the compound co-treated with nutlin 3] results in increased secretion of RALY protein (PMID 38460933)
- [the compound co-treated with nutlin 3] results in increased secretion of RAN protein (PMID 38460933)
- [the compound co-treated with nutlin 3] results in increased secretion of RAP2B protein (PMID 38460933)
- [the compound co-treated with nutlin 3] results in increased expression of RARRES3 mRNA (PMID 38460933)
- [the compound co-treated with nutlin 3] results in increased secretion of RARS1 protein (PMID 38460933)
- [the compound co-treated with nutlin 3] results in increased expression of RASAL1 mRNA (PMID 38460933)
- [the compound co-treated with nutlin 3] results in increased expression of RASD1 mRNA (PMID 38460933)
- [the compound co-treated with nutlin 3] results in increased expression of RASSF4 mRNA (PMID 38460933)
- [the compound co-treated with nutlin 3] results in increased expression of RASSF6 mRNA (PMID 38460933)
- [the compound co-treated with nutlin 3] results in increased secretion of RBM10 protein (PMID 38460933)
- [the compound co-treated with nutlin 3] results in increased secretion of RBM12 protein (PMID 38460933)
- [the compound co-treated with nutlin 3] results in increased secretion of RBM25 protein (PMID 38460933)
- [the compound co-treated with nutlin 3] results in increased expression of RBM38 mRNA (PMID 38460933)
- [the compound co-treated with nutlin 3] results in increased secretion of RBM4B protein (PMID 38460933)
- [the compound co-treated with nutlin 3] results in increased secretion of RBMX protein (PMID 38460933)
- [the compound co-treated with nutlin 3] results in increased secretion of RCC1 protein (PMID 38460933)
- [the compound co-treated with nutlin 3] results in increased secretion of RCC2 protein (PMID 38460933)
- [the compound co-treated with nutlin 3] results in increased expression of RCOR2 mRNA (PMID 38460933)
- [the compound co-treated with nutlin 3] results in increased expression of RCSD1 mRNA (PMID 38460933)
- [the compound co-treated with nutlin 3] results in increased expression of RDH10 mRNA (PMID 38460933)
- [the compound co-treated with nutlin 3] results in increased expression of REEP2 mRNA (PMID 38460933)
- [RELA protein co-treated with REL protein] inhibits the reaction [the compound results in increased susceptibility to TNF protein] (PMID 11880364)
- RELA protein inhibits the reaction [the compound results in increased susceptibility to TNF protein] (PMID 11880364)
- the compound inhibits the reaction [Dobutamine results in increased secretion of REN protein] (PMID 9203624)
- the compound inhibits the reaction [Terbutaline results in increased secretion of REN protein] (PMID 9203624)
- [the compound co-treated with nutlin 3] results in increased expression of RERG mRNA (PMID 38460933)
- [the compound co-treated with nutlin 3] results in increased expression of and results in increased secretion of RETSAT protein (PMID 38460933)
- [the compound co-treated with nutlin 3] results in increased expression of RETSAT mRNA (PMID 38460933)
- [the compound co-treated with nutlin 3] results in increased secretion of RFC2 protein (PMID 38460933)
- [the compound co-treated with nutlin 3] results in increased secretion of RFC4 protein (PMID 38460933)
- [the compound co-treated with nutlin 3] results in increased expression of RGMA mRNA (PMID 38460933)
- [the compound co-treated with nutlin 3] results in increased expression of RGS16 mRNA (PMID 38460933)
- [the compound co-treated with nutlin 3] results in increased expression of RGS2 mRNA (PMID 38460933)
- [the compound co-treated with nutlin 3] results in increased expression of RHOC mRNA (PMID 38460933)
- [the compound co-treated with nutlin 3] results in increased expression of RHOD mRNA (PMID 38460933)
- [the compound co-treated with nutlin 3] results in increased expression of RIIAD1 mRNA (PMID 38460933)
- [the compound co-treated with nutlin 3] results in increased expression of RILPL2 mRNA (PMID 38460933)
- [the compound co-treated with nutlin 3] results in increased expression of RINL mRNA (PMID 38460933)
- [the compound co-treated with nutlin 3] results in increased expression of RNF144B mRNA (PMID 38460933)
- [the compound co-treated with nutlin 3] results in increased expression of RNF19B mRNA (PMID 38460933)
- [the compound co-treated with nutlin 3] results in increased secretion of RNPEP protein (PMID 38460933)
- [the compound co-treated with nutlin 3] results in increased expression of RO60 protein (PMID 38460933)
- [the compound co-treated with nutlin 3] results in increased expression of ROM1 mRNA (PMID 38460933)
- [the compound co-treated with nutlin 3] results in increased secretion of RPAP3 protein (PMID 38460933)
- [the compound co-treated with nutlin 3] results in increased expression of RPL13A mRNA (PMID 38460933)
- [the compound co-treated with nutlin 3] results in increased secretion of RPL22 protein (PMID 38460933)
- [the compound co-treated with nutlin 3] results in increased secretion of RPL24 protein (PMID 38460933)
- [the compound co-treated with nutlin 3] results in increased secretion of RPL28 protein (PMID 38460933)
- [the compound co-treated with nutlin 3] results in increased secretion of RPL7A protein (PMID 38460933)
- [the compound co-treated with nutlin 3] results in increased secretion of RPN1 protein (PMID 38460933)
- [the compound co-treated with nutlin 3] results in increased secretion of RPS10 protein (PMID 38460933)
- [the compound co-treated with nutlin 3] results in increased secretion of RPS13 protein (PMID 38460933)

Compound: Dactinomycin (MeSH D003609)
